Type: protein
Organism: Homo sapiens

Targets:
[this protein] up-regulates Erythrocyte_differentiation (phenotype) (indirect). PMID 28026072
[this protein] down-regulates the activity of FLI1 by binding. PMID 12556498
[this protein] increases the expression of CDKN2C by transcriptional regulation. PMID 17442339
[this protein] increases the expression of HBB by transcriptional regulation (indirect). PMID 9707565
[this protein] increases the expression of KLF8 by transcriptional regulation. PMID 18687676

Regulator: KLF1
Identifier: Q13351
Protein name: Krueppel-like factor 1